One subsystem of OptFlux repository model iVS941, a genome-scale metabolic model of Methanosarcina acetivorans C2A: 15 reactions and 26 genes.
The model file names no subsystems; reactions are grouped by the subsystem or pathway that their identifiers have in BiGG, VMH, KEGG or MetaCyc, so a group may be only a fragment of its pathway.

1. aldehyde dehydrogenase acetaldehyde NAD, EC 1.2.1.3, 1.2.1.5
   Acetaldehyde + H2O + NAD+ => Acetate + 2 H + Nicotinamide adenine dinucleotide reduced  (cytosol)
   Genes: MA_RS03690 or MA_RS07045 or MA_RS15015 or MA_RS21285

2. arginine deiminase, EC 3.5.3.6
   L Arginine + H2O <=> L Citrulline + Ammonium  (cytosol)
   Genes: MA_RS04135

3. L fuculose 1 phosphate aldolase, EC 4.1.2.17
   L Fuculose 1 phosphate <=> Dihydroxyacetone phosphate + L Lactaldehyde  (cytosol)
   Genes: MA_RS01405

4. alkaline phosphatase, EC 3.1.3, 3.1.3.1, 3.1.3.2
   Dihydroxyacetone phosphate + H2O => Dihydroxyacetone + Phosphate  (cytosol)
   Genes: MA_RS22765

5. glycogen synthase UDPGlc
   UDPglucose => glycogen + H + UDP  (cytosol)
   Genes: MA_RS19175

6. glucan 1 4 alpha glucosidase
   glycogen + H2O => D Glucose  (cytosol)
   Genes: MA_RS06190 or MA_RS21140 or glgX

7. hexokinase D fructose ATP, EC 2.7.1.1, 2.7.1.4
   ATP + D Fructose => ADP + D Fructose 6 phosphate + H  (cytosol)
   Genes: MA_RS09585

8. mannose 6 phosphate isomerase, EC 5.3.1.8
   D Mannose 6 phosphate <=> D Fructose 6 phosphate  (cytosol)
   Genes: MA_RS12350

9. phenylacetate CoA ligase, EC 6.2.1.30
   ATP + CoA + Phenylacetic acid => AMP + Phenylacetyl CoA + Diphosphate  (cytosol)
   Genes: MA_RS08960 or MA_RS11640 or MA_RS20100

10. Phosphoglycolate phosphatase, EC 3.1.3.18
   2 Phosphoglycolate + H2O => Glycolate + Phosphate  (cytosol)
   Genes: MA_RS07080 or MA_RS15550

11. phosphoglucomutase, EC 5.4.2.2, 5.4.2.5, 5.4.2.8
   D Glucose 1 phosphate <=> D Glucose 6 phosphate  (cytosol)
   Genes: MA_RS02360 or MA_RS20210

12. phosphomannomutase, EC 5.4.2.8
   D Mannose 1 phosphate <=> D Mannose 6 phosphate  (cytosol)
   Genes: glmM or glmM or glmM or glmM or glmM or glmM

13. Propionate kinase, EC 2.7.2.15
   ADP + Propanoyl phosphate <=> ATP + Propionate n C3 0  (cytosol)
   Genes: MA_RS18805

14. ribokinase, EC 2.7.1.15
   ATP + D Ribose => ADP + H + alpha D Ribose 5 phosphate  (cytosol)
   Genes: MA_RS07130

15. UDPglucose 4 epimerase, EC 5.1.3.2
   UDPglucose <=> UDPgalactose  (cytosol)
   Genes: MA_RS06165 or MA_RS23290 or MA_RS23310

Subsystem: Alternate Carbon Metabolism